# nitrite:(acceptor) oxidoreductase
KEGG reaction R01106

Equation:
2 Ferricytochrome c + Nitrite + H2O <=> Nitrate + 2 Ferrocytochrome c + 2 H+

Compounds:
H2O (C00001, H2O)
H+ (C00080, H)
Nitrite (C00088, HNO2)
Ferricytochrome c (C00125, C42H44FeN8O8S2R4)
Ferrocytochrome c (C00126, C42H44FeN8O8S2R4)
Nitrate (C00244, HNO3)

Substrate-product pairs:
Ferricytochrome c / Ferrocytochrome c (RC00016)
Nitrite / Nitrate (RC02812)

Enzymes:
(EC 1.7.99.-)

Orthologs:
nitrate reductase / nitrite oxidoreductase, alpha subunit (narG, narZ, K00370): E. coli narG, narZ
nitrate reductase / nitrite oxidoreductase, beta subunit (narH, narY, K00371): E. coli narH, narY
assimilatory nitrate reductase catalytic subunit (nasC, nasA, K00372)
nitrate reductase gamma subunit (narI, narV, K00374): E. coli narI, narV
nitrate reductase (cytochrome) (napA, K02567): E. coli napA
